Curated chemical-gene interactions, Comparative Toxicogenomics Database
Organism: Homo sapiens

Interactions in context:
- the compound inhibits the reaction [IYD protein results in increased metabolism of Monoiodotyrosine] (PMID 33352258)

Compound: N-dodecylmorpholine (MeSH C052796)
